Zur2 regulon
Laribacter hongkongensis HLHK9, RegPrecise 3

Biological process: Zinc homeostasis
Effector: Zinc ion, (Zn2+)
Regulator family: FUR
Regulator locus tag: LHK_01344
Regulog: Zur2 - Various betaproteobacteria
Regulator type: Transcription factor
Regulation mode: repressor
Size: 6 genes in 1 operons
Method: comparative genomics reconstruction; positions are relative to the first gene's start codon

Regulated operons:
Operon zur2-yciC-LHK_01346-znuC-znuB-znuA
  Site: GTTACGGCATAACATAACGAAAT at -47 (score 5.6)
  zur2 (LHK_01344): Zinc uptake regulation protein Zur
  yciC (LHK_01345): Putative zinc chaperone, COG0523 family
  LHK_01346: Hypothetical protein
  znuC (LHK_01347): Zinc ABC transporter, ATP-binding protein ZnuC
  znuB (LHK_01348): Zinc ABC transporter, inner membrane permease protein ZnuB
  znuA (LHK_01349): Zinc ABC transporter, periplasmic-binding protein ZnuA
